# tumor necrosis factor receptor superfamily member 19
KEGG ortholog K05155
Symbol: TNFRSF19, TROY

Pathways:
Cytokine-cytokine receptor interaction (map04060)

Functional classification:
KEGG Orthology (KO) > Brite Hierarchies > Protein families: signaling and cellular processes > Cytokine receptors
Cytokine receptors > Tumor necrosis factor receptors > TNF receptor superfamily

Genes in model organisms:
Homo sapiens (human): TNFRSF19
Mus musculus (house mouse): Tnfrsf19
Rattus norvegicus (rat): Tnfrsf19
Danio rerio (zebrafish): tnfrsf19

Cross-references:
GO: 0005031

References:
Grivennikov SI et al. Intracellular signals and events activated by cytokines of the tumor necrosis factor superfamily: From simple paradigms to complex mechanisms. Int Rev Cytol 252:129-61 (2006) doi:10.1016/S0074-7696(06)52002-9
Eby MT et al. TAJ, a novel member of the tumor necrosis factor receptor family, activates the c-Jun N-terminal kinase pathway and mediates caspase-independent cell death. J Biol Chem 275:15336-42 (2000) doi:10.1074/jbc.275.20.15336
